MNXR155109: CDP-diacylglycerol synthase(18:2(9Z,12Z)/18:2(9Z,12Z))

Reaction: CDP-1,2-diacyl-sn-glycerol(18:2(9Z,12Z)/18:2(9Z,12Z)) (MNXM1092662) + diphosphate (MNXM11) = CTP (MNXM1103718) + 1,2-dioctadec-9-12-dienoyl-sn-glycerol 3-phosphate (MNXM147354)
Not balanced or not checked.
Compounds:
- CDP-1,2-diacyl-sn-glycerol(18:2(9Z,12Z)/18:2(9Z,12Z)) (MNXM1092662; biggM:cdp12dgr182_9_12)
- diphosphate (MNXM11; chebi:33019), HO7P2, charge -3, SMILES [H]OP(=O)([O-])OP(=O)([O-])[O-]
- CTP (MNXM1103718; chebi:37563), C9H12N3O14P3, charge -4, SMILES NC1=NC(=O)N([C@@H]2O[C@H](COP(=O)([O-])OP(=O)([O-])OP(=O)([O-])[O-])[C@@H](O)[C@H]2O)C=C1
- 1,2-dioctadec-9-12-dienoyl-sn-glycerol 3-phosphate (MNXM147354; biggM:pa182_9_12)

The same reaction in each source database:
- BiGG CDPDAGS_LNA_LNA_c (CDP-diacylglycerol synthase(18:2(9Z,12Z)/18:2(9Z,12Z))): Diphosphate + CDP-1,2-diacyl-sn-glycerol(18:2(9Z,12Z)/18:2(9Z,12Z)) = CTP C9H12N3O14P3 + H+ + 1,2-dioctadec-9-12-dienoyl-sn-glycerol 3-phosphate
